putative aldouronate transport system permease protein
KEGG ortholog K17319
Symbol: lplB

[Pathways]
- ABC transporters (map02010)

[Functional classification]
- KEGG Orthology (KO) > Brite Hierarchies > Protein families: signaling and cellular processes > Transporters
- Transporters > ABC transporters, prokaryotic type > Saccharide, polyol, and lipid transporters > Putative aldouronate transporter

[Genes in model organisms]
- Bacillus subtilis subsp. subtilis 168: lplB

[Cross-references]
- COG: COG4209
- TC: 3.A.1.1.9 3.A.1.1.29

[References]
- Chow V et al. Structure, function, and regulation of the aldouronate utilization gene cluster from Paenibacillus sp. strain JDR-2. J Bacteriol 189:8863-70 (2007) doi:10.1128/JB.01141-07
